seqA-pgm
Escherichia coli K-12 MG1655, RegulonDB 14.5

Location: 712987-715198, forward strand
Promoter sequences: the transcription start is the capital letter

Genes in order:
1. seqA (b0687): negative modulator of initiation of replication
2. pgm (b0688): phosphoglucomutase

Transcription units:
- seqA, pgm, from promoter seqAp, start -45 from seqA, sequence tattccgagtttttctgcaagccaggcttgacgctatccgctgccgggatttattcatatActcctggcgacttgtattca; repressed by HU; ends at a mapped terminator. Strong evidence, PMID 8011018, 8083177.
